Pathway figure: Proposed model for how LMNB1 K134 acetylation can stabilize the nuclear lamina and act as a molecular toggle for DNA DSB repair at the nuclear periphery
Paper: Lamin B1 acetylation slows the G1 to S cell cycle transition through inhibition of DNA repair. Laura A Murray-Nerger, et al. Nucleic Acids Res. 2021 Feb 26;49(4):2044-2064. PMC7913768, F7
Automatic matches of the figure's words to Homo sapiens gene names (unchecked): TP53BP1, LMNB1

Caption: Proposed model for how LMNB1 K134 acetylation can stabilize the nuclear lamina and act as a molecular toggle for DNA DSB repair at the nuclear periphery. (A) In the presence of WT LMNB1, the lamina is accessible and DNA damage repair factors can be recruited to the nuclear periphery. 53BP1 foci can activate the cNHEJ pathway for rapid DNA repair and subsequently, cell cycle progression. During herpesvirus infection, the nuclear lamina can be disrupted to facilitate viral capsid nuclear egress. (B) In cells expressing LMNB1 K134 acetyl mimic, intra-laminar associations are favored and the lamina is inaccessible to damaged chromatin. Because 53BP1 recruitment to damaged DNA is impaired, the G1/S checkpoint is persistently activated, and DNA repair may be slowly accomplished by compensatory pathways. During herpesvirus infection, the nuclear lamina is stabilized, impeding viral capsid nuclear egress.
